Organism: Homo sapiens
Source: CORUM
Cell line: HEK293T cells
Purification: coimmunoprecipitation; mass spectrometry studies of complexes
Reference: PMID 28536105

Subunits (12):
- TRAPPC1 (trafficking protein particle complex subunit 1): Trafficking protein particle complex subunit 1
- TRAPPC11 (trafficking protein particle complex subunit 11): Trafficking protein particle complex subunit 11
- TRAPPC12 (trafficking protein particle complex subunit 12): Trafficking protein particle complex subunit 12
- TRAPPC13 (trafficking protein particle complex subunit 13): Trafficking protein particle complex subunit 13
- TRAPPC2 (trafficking protein particle complex subunit 2): Trafficking protein particle complex subunit 2
- TRAPPC2L (trafficking protein particle complex subunit 2L): Trafficking protein particle complex subunit 2-like protein
- TRAPPC3 (trafficking protein particle complex subunit 3): Trafficking protein particle complex subunit 3
- TRAPPC4 (trafficking protein particle complex subunit 4): Trafficking protein particle complex subunit 4
- TRAPPC5 (trafficking protein particle complex subunit 5): Trafficking protein particle complex subunit 5
- TRAPPC6A (trafficking protein particle complex subunit 6A): Trafficking protein particle complex subunit 6A
- TRAPPC6B (trafficking protein particle complex subunit 6B): Trafficking protein particle complex subunit 6B
- TRAPPC8 (trafficking protein particle complex subunit 8): Trafficking protein particle complex subunit 8

Complex: TRAPP III complex
Functions: autophagy; apoptotic process; response to endoplasmic reticulum stress
